# [Propionyl-CoA:carbon-dioxide ligase (ADP-forming)]
KEGG compound C04727
Also called: [Propanoyl-CoA:carbon-dioxide ligase (ADP-forming)]; Holo-[propionyl-CoA:carbon-dioxide ligase (ADP-forming)]; Biotin-[propionyl-CoA:carbon-dioxide ligase (ADP-forming)]; Holo-[propionyl-CoA-carboxylase (ATP-hydrolysing)]; Biotin-[propionyl-CoA-carboxylase (ATP-hydrolysing)]

## Properties
- Formula: C17H27N5O4SR2

## Reactions
- ATP + Biotin + Apo-[propionyl-CoA:carbon-dioxide ligase (ADP-forming)] <=> AMP + Diphosphate + [Propionyl-CoA:carbon-dioxide ligase (ADP-forming)] (R04582, EC 6.3.4.10)

## Comment
- Generic compound in reaction hierarchy

## Cross-references
- PubChem: 7298
